# histone deacetylase 1/2
KEGG ortholog K06067
Symbol: HDAC1_2
EC: 3.5.1.98

Pathways
  ATP-dependent chromatin remodeling (map03082)
  Polycomb repressive complex (map03083)
  Cell cycle (map04110)
  Longevity regulating pathway - multiple species (map04213)
  Notch signaling pathway (map04330)
  TGF-beta signaling pathway (map04350)
  Neutrophil extracellular trap formation (map04613)
  map04900 (map04900)
  Thyroid hormone signaling pathway (map04919)
  Huntington disease (map05016)
  Amphetamine addiction (map05031)
  Alcoholism (map05034)
  Human papillomavirus infection (map05165)
  Epstein-Barr virus infection (map05169)
  Pathways in cancer (map05200)
  Transcriptional misregulation in cancer (map05202)
  Viral carcinogenesis (map05203)
  MicroRNAs in cancer (map05206)
  Chronic myeloid leukemia (map05220)

Functional classification
  KEGG Orthology (KO) > Brite Hierarchies > Protein families: genetic information processing > Chromosome and associated proteins
  Enzymes > 3. Hydrolases > 3.5  Acting on carbon-nitrogen bonds, other than peptide bonds > 3.5.1  In linear amides > 3.5.1.98  histone deacetylase
  Chromosome and associated proteins > Eukaryotic type > Histone modification proteins > HDACs (histone deacetylases) > Class I HDACs
  Chromosome and associated proteins > Eukaryotic type > Histone modification proteins > HDAC complexes > Sin3A-HDAC complex
  Chromosome and associated proteins > Eukaryotic type > Histone modification proteins > HDAC complexes > BRAF-HDAC complex
  Chromosome and associated proteins > Eukaryotic type > Histone modification proteins > HDAC complexes > REST complex
  Chromosome and associated proteins > Eukaryotic type > Histone modification proteins > HDAC complexes > SHIP complex
  Chromosome and associated proteins > Eukaryotic type > Histone modification proteins > HDAC complexes > MiDAC complex
  Chromosome and associated proteins > Eukaryotic type > Histone modification proteins > Polycomb repressive complex (PRC) and associated proteins > Noncanonical PRC1 (PRC1.6)
  Chromosome and associated proteins > Eukaryotic type > Heterochromatin formation proteins > Other heterochromatin formation proteins
  Chromosome and associated proteins > Eukaryotic type > Chromatin remodeling factors > NuRD complex

Genes in model organisms
  Homo sapiens (human): HDAC1, HDAC2
  Mus musculus (house mouse): Hdac2, Hdac1
  Drosophila melanogaster (fruit fly): HDAC1
  Caenorhabditis elegans (nematode): hda-2, hda-1, hda-3
  Saccharomyces cerevisiae (budding yeast): RPD3
  Arabidopsis thaliana (thale cress): hda17, hda10, HDA9, HD1, HDA7, HDA6
  Rattus norvegicus (rat): Hdac1, Hdac1l, Hdac2
  Danio rerio (zebrafish): hdac1
  Schizosaccharomyces pombe (fission yeast): clr6
  Oryza sativa japonica (Japanese rice): HDA703, 4328720, 4335765, 4341387, 4345332, 4350006

Cross-references
  COG: COG0123
  GO: 0004407

References
  Hayakawa T and Nakayama J. Physiological roles of class I HDAC complex and histone demethylase. J Biomed Biotechnol 2011:129383 (2011) doi:10.1155/2011/129383
  Taunton J et al. A mammalian histone deacetylase related to the yeast transcriptional regulator Rpd3p. Science 272:408-11 (1996) PMID:8602529
  Senese S et al. Role for histone deacetylase 1 in human tumor cell proliferation. Mol Cell Biol 27:4784-95 (2007) doi:10.1128/MCB.00494-07
